Fatty Acid (C20:0) (cpd16072) in ModelSEED biochemistry

BiGG fa20n

Formed in:
- 18 NADPH + Acetyl-CoA + 26 H+ + 9 Malonyl-CoA <=> 8 H2O + 18 NADP + 10 CoA + 9 CO2 + Fatty Acid (C20:0) (rxn10864)
Consumed in:
- Glycerol-3-phosphate + 0.024 Palmitate + 0.116 ocdca + 0.004 Myristic acid + 0.013 fa1 + 0.15 fa11 + 0.35 fa12 + 0.169 fa3 + 0.792 fa4 + 0.033 fa6 + 0.186 Fatty Acid (Anteiso-C19:0) + 0.063 Fatty Acid (C20:0) <=> 0.02 phosphatidate (Saureus) (rxn10872)